A biochemical reaction

[Equation]
ATP + 1-Phosphatidyl-D-myo-inositol <=> ADP + 1-Phosphatidyl-1D-myo-inositol 3-phosphate

[Compounds]
* ATP (C00002, C10H16N5O13P3)
* ADP (C00008, C10H15N5O10P2)
* 1-Phosphatidyl-D-myo-inositol (C01194, C11H17O13PR2)
* 1-Phosphatidyl-1D-myo-inositol 3-phosphate (C04549, C11H18O16P2R2)

[Substrate-product pairs]
* ATP / ADP (RC00002)
* 1-Phosphatidyl-D-myo-inositol / 1-Phosphatidyl-1D-myo-inositol 3-phosphate (RC00078)

[Pathways]
* Inositol phosphate metabolism (map00562)
* Metabolic pathways (map01100)

Name of this reaction: ATP:1-phosphatidyl-1D-myo-inositol 3-phosphotransferase
KEGG reaction R03362

[Enzymes]
* phosphatidylinositol 3-kinase (EC 2.7.1.137)
* phosphatidylinositol-4-phosphate 3-kinase (EC 2.7.1.154)

[Orthologs]
* phosphatidylinositol 3-kinase (PIK3C3, VPS34, K00914): human PIK3C3; budding yeast VPS34; Arabidopsis VPS34
* phosphatidylinositol-4-phosphate 3-kinase (PIK3C2, K00923): human PIK3C2A, PIK3C2B, PIK3C2G
* phosphoinositide-3-kinase regulatory subunit alpha/beta/delta (PIK3R1_2_3, K02649): human P3R3URF-PIK3R3, PIK3R5, PIK3R1, PIK3R2, PIK3R3

[Cross-references]
* RHEA: 12712
